methanethiosulfonate
Mus musculus, Comparative Toxicogenomics Database, MeSH C074502

Methanethiosulfonate results in decreased activity of protein mutant form:
- Cldn2 (PMID 19690347)
